Coenzyme A biosynthesis in Nitrobacter hamburgensis (strain DSM 10229 / NCIMB 13809 / X14)

Class: Cofactor biosynthesis

Sub-pathway: CoA from (R)-pantothenate
Step 1 of 5: Pantothenate kinase, gene coaA (Nham_0128), UniProt Q1QRW8, EC 2.7.1.33
  (R)-pantothenate + ATP = (R)-4'-phosphopantothenate + ADP + H(+) [RHEA:16373]
  Location: Cytoplasm
  Evidence for the pathway: by sequence model
Step 4 of 5: Phosphopantetheine adenylyltransferase, gene coaD (Nham_1766), UniProt Q1QMG7, EC 2.7.7.3
  (R)-4'-phosphopantetheine + ATP + H(+) = 3'-dephospho-CoA + diphosphate [RHEA:19801]
  Cofactors: Mg(2+)
  Location: Cytoplasm
  Function: Reversibly transfers an adenylyl group from ATP to 4'-phosphopantetheine, yielding dephospho-CoA (dPCoA) and pyrophosphate.
  Evidence for the pathway: by sequence model
